CTP biosynthesis via salvage pathway in Shewanella baltica (strain OS185)

Class: Pyrimidine metabolism

Sub-pathway: CTP from cytidine
Step 1 of 3: Uridine kinase, gene udk (Shew185_2456), UniProt A6WP54, EC 2.7.1.48
  uridine + ATP = UMP + ADP + H(+) [RHEA:16825]
  cytidine + ATP = CMP + ADP + H(+) [RHEA:24674]
  Location: Cytoplasm
  Evidence for the pathway: by sequence model
